MIR184 (Homo sapiens): relations recorded in Comparative Toxicogenomics Database
This database curates links between chemicals and genes. Its gene-to-gene pairs are inferred by rule, often only because both genes are linked to the same chemical, so the cited papers may not show a direct effect.

MIR184 controls expression of AKT1 [PMID 35690295]; APAF1 [PMID 35690295]; ARNT [PMID 35690295]; BAX [PMID 35690295]; BCL2 [PMID 35690295]; CASP3 [PMID 35690295]; CASP8 [PMID 35690295]; CDKN1A [PMID 35690295]; EGFR [PMID 35690295]; EXO1 [PMID 35690295]; HIF1A [PMID 35690295]; HSPA6 [PMID 35690295]; HSPD1 [PMID 35690295]; MIR155 [PMID 35690295]; MLH1 [PMID 35690295]; MMP3 [PMID 35690295]; MMP9 [PMID 35690295]; MTOR [PMID 35690295]; OSGIN1 [PMID 29248574]; PIK3R1 [PMID 35690295]; SOD1 [PMID 35690295]; TNFSF10 [PMID 35690295]; TP53 [PMID 35690295]; VEGFA [PMID 35690295].
MIR184 has its expression controlled by UCA1 [PMID 29248574].
MIR184 is affected by (-)-citrinin [PMID 30428381]; Arsenic [PMID 30114287]; Arsenic Trioxide [PMID 22072212]; Monobutylphthalate [PMID 35861251]; benzo[a]pyrene [PMID 27901495]; chromium(6+) [PMID 35101437]; desferrioxamine B [PMID 35690295]; doxorubicin [PMID 26842497]; mono(2-ethylhexyl) phthalate [PMID 35861251]; monobenzyl phthalate [PMID 35861251]; monoethyl phthalate [PMID 35861251]; ochratoxin A [PMID 30428381]; sodium arsenite [PMID 27054085]; sporidesmin A [PMID 28193462]; tert-butyl hydroperoxide [PMID 35690295].